Estradiol (part 7 of 36)
Homo sapiens, Comparative Toxicogenomics Database, MeSH D004958

- [Progesterone co-treated with Estradiol] results in decreased expression of CCL5 mRNA (PMID 17404688)
- EGF protein inhibits the reaction [Estradiol results in increased expression of CCM2L mRNA] (PMID 24758408)
- [Estradiol co-treated with TGFB1 protein] results in increased expression of CCN1 mRNA (PMID 30165855)
- ESR1 protein promotes the reaction [Estradiol results in increased expression of CCN2 protein] (PMID 25616260)
- [Estradiol co-treated with Bucladesine co-treated with Medroxyprogesterone Acetate] results in increased expression of CCN2 mRNA (PMID 20823114)
- [Estradiol co-treated with TGFB1 protein] results in increased expression of CCN2 mRNA (PMID 30165855)
- Estradiol inhibits the reaction [Fulvestrant results in increased expression of CCN2 mRNA] (PMID 31646340)
- Fulvestrant inhibits the reaction [Estradiol results in increased expression of CCN2 mRNA] (PMID 31646340)
- GPER1 protein promotes the reaction [Estradiol results in increased expression of CCN2 protein] (PMID 25616260)
- [Cycloheximide co-treated with Estradiol] results in decreased expression of CCN3 mRNA (PMID 15072547)
- [Estradiol co-treated with Progesterone] results in increased expression of CCN3 mRNA (PMID 20660070)
- ESR1 protein affects the reaction [Estradiol results in increased expression of CCN5 mRNA] (PMID 14699072)
- ESR1 protein inhibits the reaction [Estradiol results in increased expression of CCN5 mRNA] (PMID 23384675)
- ESR2 protein affects the reaction [Estradiol results in increased expression of CCN5 mRNA] (PMID 14699072)
- [Estradiol co-treated with Progesterone] results in decreased expression of CCN5 mRNA (PMID 20660070)
- [Estradiol co-treated with Tetrachlorodibenzodioxin] results in decreased expression of CCN5 mRNA (PMID 19619570)
- [Estradiol co-treated with TGFB1 protein] results in decreased expression of CCN5 mRNA (PMID 30165855)
- Estradiol promotes the reaction [ESR1 protein binds to CCN5 promoter] (PMID 29389661)
- Fulvestrant inhibits the reaction [Estradiol results in increased expression of CCN5 mRNA] (PMID 10944450, 17872378, 29389661)
- [Progesterone co-treated with Estradiol] results in decreased expression of CCN5 mRNA (PMID 17404688, 18692832)
- [Estradiol co-treated with EGF protein] results in increased expression of CCNA1 mRNA (PMID 24758408)
- [Estradiol co-treated with Progesterone] results in decreased expression of CCNA1 mRNA (PMID 20660070)
- [Estradiol co-treated with TGFB1 protein] results in decreased expression of CCNA1 mRNA (PMID 30165855)
- IGF1R mutant form inhibits the reaction [Estradiol results in decreased expression of CCNA1 mRNA] (PMID 23094148)
- [Progesterone co-treated with Estradiol] results in increased expression of CCNA1 mRNA (PMID 17404688)
- AG 1879 inhibits the reaction [Estradiol results in increased expression of CCNA2 mRNA] (PMID 25616260)
- [Cycloheximide co-treated with Estradiol] results in increased expression of CCNA2 mRNA (PMID 15072547)
- ESR2 protein affects the reaction [Estradiol affects the expression of CCNA2 mRNA] (PMID 19434490)
- [Estradiol co-treated with Parathion] results in decreased expression of CCNA2 mRNA (PMID 17622325)
- [Estradiol co-treated with Tamoxifen] results in decreased expression of CCNA2 mRNA (PMID 19434490)
- [Estradiol co-treated with Medroxyprogesterone Acetate co-treated with Bucladesine co-treated with Decitabine] results in increased expression of CCNB1 mRNA (PMID 22534328)
- [Estradiol co-treated with Medroxyprogesterone Acetate co-treated with Bucladesine] results in increased expression of CCNB1 protein (PMID 22534328)
- Fulvestrant inhibits the reaction [Estradiol results in increased expression of CCNB1 mRNA] (PMID 17445807)
- IGF1R mutant form inhibits the reaction [Estradiol results in decreased expression of CCNB1 mRNA] (PMID 23094148)
- IGF1R mutant form inhibits the reaction [Estradiol results in increased expression of CCNB2 mRNA] (PMID 23094148)
- 2-(1H-indazol-4-yl)-6-(4-methanesulfonylpiperazin-1-ylmethyl)-4-morpholin-4-ylthieno(3,2-d)pyrimidine inhibits the reaction [Estradiol results in increased expression of CCND1 protein] (PMID 33484789)
- 4-fluorobenzoyl-TN-14003 inhibits the reaction [Estradiol results in increased expression of CCND1 mRNA] (PMID 19584281)
- Acetylcysteine inhibits the reaction [Estradiol results in increased expression of CCND1 mRNA] (PMID 15897899)
- Arsenic inhibits the reaction [Estradiol results in increased expression of CCND1 protein] (PMID 33047385)
- Butyrophenones inhibits the reaction [[Estradiol results in increased activity of ESR1 protein] which results in increased expression of CCND1 mRNA] (PMID 21041310)
- CCND1 protein promotes the reaction [Estradiol results in increased activity of ESR1 protein] (PMID 16328721)
- Decitabine inhibits the reaction [Estradiol results in increased expression of CCND1 mRNA] (PMID 22082530)
- Dihydrotestosterone inhibits the reaction [Estradiol results in increased expression of CCND1 mRNA] (PMID 18275596)
- Dihydrotestosterone inhibits the reaction [Estradiol results in increased expression of CCND1 protein] (PMID 18275596)
- ESR1 mutant form inhibits the reaction [Estradiol results in increased expression of CCND1 mRNA] (PMID 24684733)
- ESR1 protein alternative form inhibits the reaction [Estradiol results in increased expression of CCND1 mRNA] (PMID 20302909)
- [Estradiol co-treated with EGF protein] results in increased expression of CCND1 mRNA (PMID 24758408)
- [Estradiol co-treated with Medroxyprogesterone Acetate co-treated with Bucladesine co-treated with Decitabine] affects the expression of CCND1 protein (PMID 22534328)
- [Estradiol co-treated with Medroxyprogesterone Acetate co-treated with Bucladesine co-treated with Decitabine] results in decreased expression of CCND1 mRNA (PMID 22534328)
- [Estradiol co-treated with Medroxyprogesterone Acetate co-treated with Bucladesine] results in decreased expression of CCND1 mRNA (PMID 22534328)
- [Estradiol co-treated with Medroxyprogesterone Acetate co-treated with Bucladesine] results in decreased expression of CCND1 protein (PMID 22534328)
- [Estradiol co-treated with Progesterone] results in decreased expression of CCND1 mRNA (PMID 20660070)
- [Estradiol co-treated with Resveratrol] results in decreased expression of CCND1 mRNA (PMID 22552626)
- Estradiol inhibits the reaction [Fenofibrate results in increased expression of CCND1 protein] (PMID 29134746)
- Estradiol inhibits the reaction [Fingolimod Hydrochloride results in decreased expression of CCND1 mRNA] (PMID 29654831)
- Estradiol inhibits the reaction [fludioxonil results in increased expression of CCND1 mRNA] (PMID 23436777)
- Estradiol inhibits the reaction [Fulvestrant results in decreased expression of CCND1 mRNA] (PMID 31646340)
- Estradiol promotes the reaction [CDKN1A protein binds to CCND1 protein] (PMID 9705214)
- Estradiol promotes the reaction [NOTCH1 protein binds to CCND1 promoter] (PMID 19838210)
- Estradiol promotes the reaction [Tetrachlorodibenzodioxin promotes the reaction [CDKN1A protein binds to CCND1 protein]] (PMID 9705214)
- [Estradiol results in increased activity of ESR1 protein] which results in increased expression of CCND1 mRNA (PMID 21041310)
- [Estradiol results in increased expression of CCND1 mRNA] which results in increased susceptibility to Cisplatin (PMID 28323900)
- [Estradiol results in increased expression of CCND1 mRNA] which results in increased susceptibility to Doxorubicin (PMID 28323900)
- Ethidium inhibits the reaction [Estradiol results in increased expression of CCND1 mRNA] (PMID 15897899)
- Fingolimod Hydrochloride inhibits the reaction [Estradiol results in decreased expression of CCND1 mRNA] (PMID 29654831)
- [Fulvestrant co-treated with 2-(1H-indazol-4-yl)-6-(4-methanesulfonylpiperazin-1-ylmethyl)-4-morpholin-4-ylthieno(3,2-d)pyrimidine] inhibits the reaction [Estradiol results in increased expression of CCND1 protein] (PMID 33484789)
- Fulvestrant inhibits the reaction [Estradiol results in increased expression of CCND1 mRNA] (PMID 20206645, 23328252, 24684733)
- Fulvestrant inhibits the reaction [Estradiol results in increased expression of CCND1 protein] (PMID 19361625, 20208560, 23328252)
- Genistein inhibits the reaction [Estradiol results in increased expression of CCND1] (PMID 23229410)
- Genistein inhibits the reaction [Estradiol results in increased expression of CCND1 protein] (PMID 23933164)
- IGF1R mutant form inhibits the reaction [Estradiol results in increased expression of CCND1 mRNA] (PMID 23094148)
- JUN mutant form inhibits the reaction [Estradiol results in increased expression of CCND1 mRNA] (PMID 20219890)
- JUN mutant form inhibits the reaction [Estradiol results in increased expression of CCND1 protein] (PMID 20219890)
- Resveratrol inhibits the reaction [Estradiol results in increased expression of CCND1 protein] (PMID 23810794)
- Rotenone inhibits the reaction [Estradiol results in increased expression of CCND1 mRNA] (PMID 15897899)
- sodium arsenite promotes the reaction [Estradiol results in increased expression of CCND1 mRNA] (PMID 23804311)
- Tamoxifen inhibits the reaction [[Estradiol co-treated with EGF protein] results in increased expression of CCND1 mRNA] (PMID 24758408)
- Tamoxifen inhibits the reaction [Estradiol results in increased expression of CCND1 mRNA] (PMID 24758408)
- Tamoxifen inhibits the reaction [Estradiol results in increased expression of CCND1 protein] (PMID 20208560)
- Tetrachlorodibenzodioxin inhibits the reaction [Estradiol results in increased expression of CCND1 protein] (PMID 9705214)
- U 0126 inhibits the reaction [Estradiol results in increased expression of CCND1 protein] (PMID 29890199)
- [Estradiol co-treated with IGF1R mutant form] results in increased expression of CCND2 mRNA (PMID 23094148)
- IGF1R mutant form promotes the reaction [Estradiol results in increased expression of CCND3 mRNA] (PMID 23094148)
- 2-(1H-indazol-4-yl)-6-(4-methanesulfonylpiperazin-1-ylmethyl)-4-morpholin-4-ylthieno(3,2-d)pyrimidine promotes the reaction [Fulvestrant inhibits the reaction [Estradiol results in increased expression of CCNE1 protein]] (PMID 33484789)
- Estriol inhibits the reaction [Estradiol results in increased cleavage of CCNE1 protein] (PMID 23624423)
- Ethidium inhibits the reaction [Estradiol results in increased expression of CCNE1 mRNA] (PMID 15897899)
- Fulvestrant inhibits the reaction [Estradiol results in increased expression of CCNE1 protein] (PMID 26344002, 27539251, 33484789)
- Ethidium inhibits the reaction [Estradiol results in increased expression of CCNE2 mRNA] (PMID 15897899)
- sodium arsenite inhibits the reaction [Estradiol results in increased expression of CCNE2 mRNA] (PMID 28880708)
- [Estradiol binds to ESR1 protein] which results in decreased expression of CCNG2 mRNA (PMID 22596188)
- [Estradiol co-treated with Tetrachlorodibenzodioxin] results in increased expression of CCNG2 mRNA (PMID 19619570)
- Estradiol inhibits the reaction [NCOA3 protein binds to CCNG2 promoter] (PMID 22596188)
- FOXA1 protein affects the reaction [[Estradiol binds to ESR1 protein] which results in decreased expression of CCNG2 mRNA] (PMID 22596188)
- FOXA1 protein affects the reaction [Tetrachlorodibenzodioxin inhibits the reaction [[Estradiol binds to ESR1 protein] which results in decreased expression of CCNG2 mRNA]] (PMID 22596188)
- Tetrachlorodibenzodioxin inhibits the reaction [[Estradiol binds to ESR1 protein] which results in decreased expression of CCNG2 mRNA] (PMID 22596188)
- Tetrachlorodibenzodioxin inhibits the reaction [Estradiol inhibits the reaction [NCOA3 protein binds to CCNG2 promoter]] (PMID 22596188)
- [Estradiol co-treated with Norethindrone Acetate] results in increased expression of CCNJL mRNA (PMID 22217510)
- [Estradiol co-treated with TGFB1 protein] results in increased expression of CD101 mRNA (PMID 30165855)
- [Estradiol co-treated with TGFB1 protein] results in decreased expression of CD14 mRNA (PMID 30165855)
- [Estradiol co-treated with TGFB1 protein] results in increased expression of CD151 mRNA (PMID 30165855)
- [Estradiol co-treated with Norethindrone Acetate] results in decreased expression of CD180 mRNA (PMID 22217510)
- [Estradiol binds to ESR2 protein] which results in increased expression of CD22 mRNA (PMID 20404318)
- [Estradiol co-treated with Progesterone] results in decreased expression of CD24 mRNA (PMID 20660070)
- Estradiol promotes the reaction [ESR2 protein affects the expression of CD34 mRNA] (PMID 20404318)
- [Estradiol co-treated with Tetrachlorodibenzodioxin] results in increased expression of CD36 mRNA (PMID 19619570)
- [Estradiol co-treated with Tetrachlorodibenzodioxin] results in decreased expression of CD44 mRNA (PMID 19619570)
- [Estradiol co-treated with TGFB1 protein] results in increased expression of CD44 mRNA (PMID 30165855)
- [Progesterone co-treated with Estradiol] results in increased expression of CD44 mRNA (PMID 20226447)
- [Estradiol co-treated with TGFB1 protein] results in decreased expression of CD55 mRNA (PMID 30165855)
- Estradiol promotes the reaction [CD58 protein binds to ESR1 protein] (PMID 27156127)
- [Estradiol co-treated with TGFB1 protein] results in increased expression of CD59 mRNA (PMID 30165855)
- [Estradiol co-treated with TGFB1 protein] results in decreased expression of CD82 mRNA (PMID 30165855)
- Estradiol promotes the reaction [Tetrachlorodibenzodioxin results in decreased expression of CD82 protein] (PMID 21685244)
- [Estradiol binds to ESR2 protein] which results in increased expression of CD83 mRNA (PMID 20404318)
- [Lipopolysaccharides co-treated with Estradiol] results in increased expression of CD86 protein (PMID 32328699)
- [Estradiol co-treated with TGFB1 protein] results in increased expression of CD96 mRNA (PMID 30165855)
- [Progesterone co-treated with Estradiol] results in decreased expression of CD96 mRNA (PMID 17404688)
- [Estradiol co-treated with TGFB1 protein] results in increased expression of CD99L2 mRNA (PMID 30165855)
- [Estradiol co-treated with TGFB1 protein] results in increased expression of CDA mRNA (PMID 30165855)
- [Progesterone co-treated with Estradiol] affects the expression of CDA mRNA (PMID 17404688)
- Estradiol promotes the reaction [CDC14A protein binds to ESR1 protein] (PMID 27156127)
- [Estradiol co-treated with Progesterone] results in increased expression of CDC14B mRNA (PMID 20660070)
- [Progesterone co-treated with Estradiol] results in increased expression of CDC14B mRNA (PMID 17404688)
- [Estradiol results in increased expression of CDC25A protein] which results in decreased phosphorylation of CDK2 protein (PMID 9705214)
- [Estradiol results in increased expression of CDC25A protein] which results in decreased phosphorylation of CDK4 protein (PMID 9705214)
- sodium arsenite inhibits the reaction [Estradiol results in increased expression of CDC25A mRNA] (PMID 28880708)
- Tamoxifen inhibits the reaction [Estradiol results in increased expression of CDC25A mRNA] (PMID 24758408)
- [Estradiol co-treated with TGFB1 protein] results in decreased expression of CDC25B mRNA (PMID 30165855)
- Fulvestrant inhibits the reaction [Estradiol results in increased expression of CDC25B protein] (PMID 20208560)
- Tamoxifen inhibits the reaction [Estradiol results in increased expression of CDC25B protein] (PMID 20208560)
- [Estradiol co-treated with Bucladesine co-treated with Medroxyprogesterone Acetate] results in decreased expression of CDC42BPA mRNA (PMID 20823114)
- [Estradiol co-treated with TGFB1 protein] results in decreased expression of CDC42BPG mRNA (PMID 30165855)
- [Estradiol co-treated with TGFB1 protein] results in increased expression of CDC42EP2 mRNA (PMID 30165855)
- [Estradiol co-treated with TGFB1 protein] results in decreased expression of CDC42EP4 mRNA (PMID 30165855)
- [Estradiol co-treated with EGF protein] results in increased expression of CDC6 mRNA (PMID 24758408)
- Tamoxifen inhibits the reaction [[Estradiol co-treated with EGF protein] results in increased expression of CDC6 mRNA] (PMID 24758408)
- Tamoxifen inhibits the reaction [Estradiol results in increased expression of CDC6 mRNA] (PMID 24758408)
- 3,3'-diindolylmethane inhibits the reaction [Estradiol results in decreased expression of CDH1 protein] (PMID 28844962)
- AG 1879 inhibits the reaction [Estradiol results in decreased expression of CDH1 protein] (PMID 35044086)
- ESR1 protein alternative form promotes the reaction [Estradiol results in decreased expression of CDH1 protein] (PMID 35044086)
- Fulvestrant inhibits the reaction [Estradiol results in decreased expression of CDH1 protein] (PMID 25690688, 26407941, 27539251)
- Genistein inhibits the reaction [Estradiol results in decreased expression of CDH1 protein] (PMID 26407941)
- plerixafor inhibits the reaction [Estradiol results in decreased expression of CDH1 protein] (PMID 28844962)
- [Estradiol co-treated with Tetrachlorodibenzodioxin] results in decreased expression of CDH11 mRNA (PMID 19619570)
- [Estradiol co-treated with TGFB1 protein] results in increased expression of CDH11 mRNA (PMID 30165855)
- CDH13 gene SNP affects the susceptibility to Estradiol (PMID 25622337)
- [Estradiol co-treated with TGFB1 protein] results in increased expression of CDH13 mRNA (PMID 30165855)
- 2-(2-amino-3-methoxyphenyl)-4H-1-benzopyran-4-one inhibits the reaction [Estradiol results in increased expression of CDH2 protein] (PMID 24997338)
- 2-(4-morpholinyl)-8-phenyl-4H-1-benzopyran-4-one inhibits the reaction [Estradiol results in increased expression of CDH2 protein] (PMID 24997338)
- 3,3'-diindolylmethane inhibits the reaction [Estradiol results in increased expression of CDH2 protein] (PMID 28844962)
- [Estradiol co-treated with TGFB1 protein] results in increased expression of CDH2 mRNA (PMID 30165855)
- Fulvestrant inhibits the reaction [Estradiol results in increased expression of CDH2 protein] (PMID 27539251, 28844962)
- [Estradiol binds to ESR2 protein] which results in increased expression of CDH26 mRNA (PMID 20404318)
- [Progesterone co-treated with Estradiol] results in decreased expression of CDH5 mRNA (PMID 17404688)
- [Progesterone co-treated with Estradiol] results in decreased expression of CDH6 mRNA (PMID 17404688)
- [Estradiol co-treated with TGFB1 protein] results in increased expression of CDHR1 mRNA (PMID 30165855)
- Raloxifene Hydrochloride promotes the reaction [Estradiol results in increased expression of CDK1 mRNA] (PMID 22476901)
- trichostatin A inhibits the reaction [Estradiol results in increased expression of CDK1 mRNA] (PMID 22476901)
- trichostatin A inhibits the reaction [Raloxifene Hydrochloride promotes the reaction [Estradiol results in increased expression of CDK1 mRNA]] (PMID 22476901)
- [Estradiol co-treated with TGFB1 protein] results in increased expression of CDK14 mRNA (PMID 30165855)
- [Estradiol co-treated with IGF1R mutant form] results in decreased expression of CDK2 mRNA (PMID 23094148)
- [Estradiol co-treated with Resveratrol] results in decreased expression of CDK2 mRNA (PMID 22552626)
- Estradiol inhibits the reaction [CDK2 protein binds to CDKN1A protein] (PMID 9705214)
- Estradiol results in increased phosphorylation of and results in increased activity of CDK2 protein (PMID 9049186, 9705214)
- Fulvestrant inhibits the reaction [Estradiol results in increased phosphorylation of and results in increased activity of CDK2 protein] (PMID 9049186)
- sodium arsenite inhibits the reaction [Estradiol results in decreased phosphorylation of CDK2 protein] (PMID 28880708)
- Tetrachlorodibenzodioxin inhibits the reaction [Estradiol results in increased activity of CDK2 protein] (PMID 9705214)
- Tetrachlorodibenzodioxin promotes the reaction [Estradiol inhibits the reaction [CDK2 protein binds to CDKN1A protein]] (PMID 9705214)
- Estradiol inhibits the reaction [CDK4 protein binds to CDKN1A protein] (PMID 9705214)
- Fulvestrant inhibits the reaction [Estradiol results in increased expression of CDK4 protein] (PMID 19361625)
- IGF1R mutant form inhibits the reaction [Estradiol results in increased expression of CDK4 mRNA] (PMID 23094148)
- Tetrachlorodibenzodioxin inhibits the reaction [Estradiol results in increased activity of CDK4 protein] (PMID 9705214)
- Tetrachlorodibenzodioxin promotes the reaction [Estradiol inhibits the reaction [CDK4 protein binds to CDKN1A protein]] (PMID 9705214)
- [Estradiol co-treated with TGFB1 protein] results in increased expression of CDK5R1 mRNA (PMID 30165855)
- Estradiol inhibits the reaction [ESR2 protein affects the expression of CDK5R1 mRNA] (PMID 20404318)
- [Estradiol co-treated with TGFB1 protein] results in increased expression of CDK5R2 mRNA (PMID 30165855)
- [Estradiol co-treated with Progesterone] results in increased expression of CDK5RAP2 mRNA (PMID 20660070)
- ORAI1 protein promotes the reaction [Estradiol results in increased expression of CDK6 mRNA] (PMID 32844545)
- Estradiol results in increased expression of and results in increased activity of CDK7 protein (PMID 9705214)
- Tetrachlorodibenzodioxin inhibits the reaction [Estradiol results in increased expression of and results in increased activity of CDK7 protein] (PMID 9705214)
- Benzo(a)pyrene inhibits the reaction [Estradiol results in decreased expression of CDKN1A protein] (PMID 18174961)
- CDKN1A promotes the reaction [Estradiol results in decreased expression of PDGFB mRNA] (PMID 36142876)
- CDKN1A promotes the reaction [Estradiol results in increased expression of LOX mRNA] (PMID 36142876)
- CDKN1A promotes the reaction [Estradiol results in increased expression of MCP1 mRNA] (PMID 36142876)
- CDKN1A promotes the reaction [Estradiol results in increased secretion of MCP1 protein] (PMID 36142876)
- ESR2 protein affects the reaction [Estradiol results in decreased expression of CDKN1A mRNA] (PMID 19434490)
- Estradiol affects the reaction [Benzo(a)pyrene results in increased expression of CDKN1A mRNA] (PMID 18174961)
- [Estradiol co-treated with Bucladesine co-treated with Medroxyprogesterone Acetate] results in increased expression of CDKN1A mRNA (PMID 20823114)
- [Estradiol co-treated with Medroxyprogesterone Acetate co-treated with Bucladesine co-treated with Decitabine] results in increased expression of CDKN1A mRNA (PMID 22534328)
- [Estradiol co-treated with Medroxyprogesterone Acetate co-treated with Bucladesine] results in increased expression of CDKN1A protein (PMID 22534328)
- Estradiol inhibits the reaction [Benzo(a)pyrene results in increased expression of CDKN1A protein] (PMID 18174961)
- Estradiol promotes the reaction [ESR1 protein binds to CDKN1A promoter] (PMID 20696891)
- Estradiol promotes the reaction [NCOR1 protein binds to CDKN1A promoter] (PMID 20696891)
- Estradiol promotes the reaction [Tetrachlorodibenzodioxin results in increased expression of CDKN1A protein] (PMID 9705214)
- Fulvestrant inhibits the reaction [Estradiol results in decreased expression of CDKN1A protein] (PMID 12473173, 15870704, 27539251)
- Genistein inhibits the reaction [Estradiol results in decreased expression of CDKN1A] (PMID 23229410)
- Hexachlorocyclohexane inhibits the reaction [Estradiol results in increased expression of CDKN1A protein] (PMID 18174961)
- Tamoxifen inhibits the reaction [Estradiol results in decreased expression of CDKN1A mRNA] (PMID 19434490)
- Tetrachlorodibenzodioxin inhibits the reaction [Estradiol results in decreased expression of CDKN1A protein] (PMID 12473173)
- 2-(2-amino-3-methoxyphenyl)-4H-1-benzopyran-4-one inhibits the reaction [Estradiol results in increased degradation of CDKN1B protein] (PMID 17283133)
- [Estradiol co-treated with Progesterone] results in increased expression of CDKN1B mRNA (PMID 22064387)
- [Estradiol co-treated with Tetrachlorodibenzodioxin] results in increased expression of CDKN1B protein (PMID 9705214)
- Estradiol inhibits the reaction [Fenofibrate results in decreased expression of CDKN1B protein] (PMID 29134746)
- Estradiol promotes the reaction [Medroxyprogesterone Acetate results in increased expression of CDKN1B protein] (PMID 17283133)
- Estradiol results in decreased expression of and results in increased degradation of CDKN1B protein (PMID 23029392)
- Fulvestrant inhibits the reaction [Estradiol results in increased degradation of CDKN1B protein] (PMID 17283133, 23029392)
- lactacystin inhibits the reaction [Estradiol results in increased degradation of CDKN1B protein] (PMID 17283133, 23029392)
- MAPK1 protein affects the reaction [Estradiol results in increased phosphorylation of CDKN1B protein] (PMID 23029392)
- MAPK3 protein affects the reaction [Estradiol results in increased phosphorylation of CDKN1B protein] (PMID 23029392)
- Mifepristone inhibits the reaction [[Medroxyprogesterone Acetate co-treated with Estradiol] results in increased expression of CDKN1B protein] (PMID 17283133)
- [Progesterone co-treated with Estradiol] results in increased expression of and results in increased stability of CDKN1B protein (PMID 23029392)
- SKP2 mutant form inhibits the reaction [Estradiol results in increased degradation of CDKN1B protein] (PMID 23029392)
- [Estradiol co-treated with Norethindrone Acetate] results in decreased expression of CDKN1C mRNA (PMID 22217510)
- [Estradiol co-treated with Progesterone] results in increased expression of CDKN1C mRNA (PMID 22064387)
- [Estradiol co-treated with TGFB1 protein] results in decreased expression of CDKN1C mRNA (PMID 30165855)
- [Estradiol co-treated with EGF protein] results in decreased expression of CDKN2B mRNA (PMID 24758408)
- [Estradiol co-treated with Progesterone] results in decreased expression of CDKN2B mRNA (PMID 20660070)
- [Estradiol co-treated with TGFB1 protein] results in increased expression of CDKN2B mRNA (PMID 30165855)
- [Estradiol co-treated with Norethindrone Acetate] results in increased expression of CDKN2D mRNA (PMID 22217510)
- [Estradiol co-treated with Tetrachlorodibenzodioxin] results in decreased expression of CDV3 mRNA (PMID 19619570)
- EGF protein inhibits the reaction [Estradiol results in decreased expression of CDYL2 mRNA] (PMID 24758408)
- [Estradiol co-treated with TGFB1 protein] results in increased expression of CDYL2 mRNA (PMID 30165855)
- [Estradiol co-treated with Tetrachlorodibenzodioxin] results in increased expression of CEACAM1 mRNA (PMID 19619570)
- ESR1 protein affects the reaction [Estradiol results in decreased expression of CEACAM3 mRNA] (PMID 15223131)
- [Estradiol co-treated with Tetrachlorodibenzodioxin] results in increased expression of CEACAM5 mRNA (PMID 19619570)
- [Progesterone co-treated with Estradiol] results in decreased expression of CEACAM5 mRNA (PMID 17404688)
- [Estradiol co-treated with Tetrachlorodibenzodioxin] results in increased expression of CEACAM6 mRNA (PMID 19619570)
- [Progesterone co-treated with Estradiol] results in decreased expression of CEACAM6 mRNA (PMID 17404688)
- [Estradiol co-treated with TGFB1 protein] results in decreased expression of CEBPA mRNA (PMID 30165855)
- CEBPB protein affects the reaction [Estradiol results in increased expression of KLRC3 mRNA] (PMID 17395694)
- [Estradiol co-treated with Norethindrone Acetate] results in increased expression of CEBPB mRNA (PMID 22217510)
- Estradiol promotes the reaction [ESR1 protein binds to CEBPB protein] (PMID 17395694)
- [Estradiol co-treated with Progesterone] results in increased expression of CEBPD mRNA (PMID 20660070)
- [Estradiol co-treated with TGFB1 protein] results in decreased expression of CEBPD mRNA (PMID 30165855)
- EGF protein promotes the reaction [Estradiol results in increased expression of CEBPG mRNA] (PMID 24758408)
- [Estradiol co-treated with Bucladesine co-treated with Medroxyprogesterone Acetate] results in decreased expression of CEBPZ mRNA (PMID 20823114)
- [Estradiol co-treated with TGFB1 protein] results in decreased expression of CEL mRNA (PMID 30165855)
- [Estradiol co-treated with TGFB1 protein] results in decreased expression of CELF2 mRNA (PMID 30165855)
- [Estradiol co-treated with Tetrachlorodibenzodioxin] results in decreased expression of CELSR2 mRNA (PMID 19619570)
- [Estradiol co-treated with TGFB1 protein] results in decreased expression of CELSR2 mRNA (PMID 30165855)
- [Estradiol co-treated with TGFB1 protein] results in increased expression of CELSR3 mRNA (PMID 30165855)
- EGF protein inhibits the reaction [Estradiol results in decreased expression of CEMIP mRNA] (PMID 24758408)
- Progesterone inhibits the reaction [Estradiol results in increased expression of CEMIP mRNA] (PMID 21795739)
- EGF protein promotes the reaction [Estradiol results in increased expression of CEMIP2 mRNA] (PMID 24758408)
- Fulvestrant inhibits the reaction [Estradiol results in increased expression of CENPA mRNA] (PMID 31646340)
- EGF protein inhibits the reaction [Estradiol results in increased expression of CENPU mRNA] (PMID 24758408)
- [Estradiol co-treated with Progesterone] results in decreased expression of CENPV mRNA (PMID 20660070)
- [Estradiol co-treated with TGFB1 protein] results in increased expression of CEP112 mRNA (PMID 30165855)
- [Estradiol co-treated with Progesterone] results in decreased expression of CEP131 mRNA (PMID 21453500)
- [Estradiol co-treated with Progesterone] results in decreased expression of CEP15 mRNA (PMID 21453500)
- [Estradiol co-treated with TGFB1 protein] results in increased expression of CEP170 mRNA (PMID 30165855)
- [Estradiol co-treated with TGFB1 protein] results in increased expression of CERCAM mRNA (PMID 30165855)
- [Estradiol co-treated with Progesterone] results in decreased expression of CERK mRNA (PMID 20660070)
